Complex: PPP1CA-PNUTS-TOX4-WDR82 complex
Species: Homo sapiens
Database: CORUM
Description: These data reveal that mammalian Wdr82 functions in a variety of cellular processes and reveal a potential role of the PTW/PP1 phosphatase complex in the regulation of chromatin structure during the transition from mitosis into interphase. (PMID:20516061)
Cell line: HEK293 cells
Purification: cosedimentation through density gradient
Reference: PMID 20516061

Subunits (4):
- PPP1CA (protein phosphatase 1 catalytic subunit alpha): Serine/threonine-protein phosphatase PP1-alpha catalytic subunit
- PPP1R10 (protein phosphatase 1 regulatory subunit 10): Serine/threonine-protein phosphatase 1 regulatory subunit 10
- TOX4 (TOX high mobility group box family member 4): TOX high mobility group box family member 4
- WDR82 (WD repeat domain 82): WD repeat-containing protein 82
